Gluconeogenesis in Yersinia enterocolitica serotype O:8 / biotype 1B (strain NCTC 13174 / 8081)

Class: Carbohydrate biosynthesis

Member: Fructose-1,6-bisphosphatase class 1, gene fbp (YE0410), UniProt A1JIU6, EC 3.1.3.11
  beta-D-fructose 1,6-bisphosphate + H2O = beta-D-fructose 6-phosphate + phosphate [RHEA:11064]
  Cofactors: Mg(2+)
  Location: Cytoplasm
  Evidence for the pathway: by sequence model
Member: Phosphoenolpyruvate carboxykinase (ATP), gene pckA (YE3986), UniProt A1JSE7, EC 4.1.1.49
  oxaloacetate + ATP = phosphoenolpyruvate + ADP + CO2 [RHEA:18617]
  Cofactors: Mn(2+)
  Location: Cytoplasm
  Evidence for the pathway: by sequence model
Member: Glucose-6-phosphate isomerase, gene pgi (YE3870), UniProt A1JRV9, EC 5.3.1.9
  alpha-D-glucose 6-phosphate = beta-D-fructose 6-phosphate [RHEA:11816]
  Location: Cytoplasm
  Evidence for the pathway: by sequence model
Member: Triosephosphate isomerase, gene tpiA (YE0093), UniProt A1JHZ7, EC 5.3.1.1
  D-glyceraldehyde 3-phosphate = dihydroxyacetone phosphate [RHEA:18585]
  Location: Cytoplasm
  Evidence for the pathway: by sequence model
